Target family: SLC50 sugar transporter
Class: transporter

Members:
SLC50 sugar exporter: SLC50A1 (solute carrier family 50 member 1)